# SNARE complex (STX16, VAMP3, VAMP4)

Organism: Homo sapiens
Source: CORUM
Cell line: HeLa cells
Purification: coimmunoprecipitation; electron microscopy
Reference: PMID 11839770

SNARE (N-ethylmaleimide-sensitive factor attachment protein receptor) complexes are responsible for membrane fusion in the secretory pathway.

Subunits (3):
- STX16 (syntaxin 16): Syntaxin-16
- VAMP3 (vesicle associated membrane protein 3): Vesicle-associated membrane protein 3
- VAMP4 (vesicle associated membrane protein 4): Vesicle-associated membrane protein 4

Functions: vesicle fusion; synaptic vesicle exocytosis; SNARE complex; synaptic vesicle transport; membrane fusion
